Hydrogen sulfide biosynthesis in Salmonella paratyphi A (strain ATCC 9150 / SARB42)

Class: Sulfur metabolism

Sub-pathway: sulfite from sulfate
Step 1 of 3: Sulfate adenylyltransferase subunit 2, gene cysD (SPA2791), UniProt Q5PEH1, EC 2.7.7.4
  sulfate + ATP + H(+) = adenosine 5'-phosphosulfate + diphosphate [RHEA:18133]
  Function: With CysN forms the ATP sulfurylase (ATPS) that catalyzes the adenylation of sulfate producing adenosine 5'-phosphosulfate (APS) and diphosphate, the first enzymatic step in sulfur assimilation pathway. APS synthesis involves the formation of a high-energy phosphoric-sulfuric acid anhydride bond driven by GTP hydrolysis by CysN coupled to ATP hydrolysis by CysD.
  Evidence for the pathway: by sequence model
Step 1 of 3: Sulfate adenylyltransferase subunit 1, gene cysN (SPA2790), UniProt Q5PEH2, EC 2.7.7.4
  sulfate + ATP + H(+) = adenosine 5'-phosphosulfate + diphosphate [RHEA:18133]
  Evidence for the pathway: by sequence model
Step 2 of 3: Adenylyl-sulfate kinase, gene cysC (SPA2789), UniProt Q5PEH3, EC 2.7.1.25
  adenosine 5'-phosphosulfate + ATP = 3'-phosphoadenylyl sulfate + ADP + H(+) [RHEA:24152]
  Function: Catalyzes the synthesis of activated sulfate.
  Evidence for the pathway: by sequence model
Step 3 of 3: Phosphoadenosine 5'-phosphosulfate reductase, gene cysH (SPA2802), UniProt Q5PEH9, EC 1.8.4.8
  [thioredoxin]-disulfide + sulfite + adenosine 3',5'-bisphosphate + 2 H(+) = [thioredoxin]-dithiol + 3'-phosphoadenylyl sulfate [RHEA:11724]
  Location: Cytoplasm
  Evidence for the pathway: by sequence model

Sub-pathway: hydrogen sulfide from sulfite (NADPH route)
Step 1 of 1: Sulfite reductase [NADPH] hemoprotein beta-component, gene cysI (SPA2803), UniProt Q5PEH8, EC 1.8.1.2
  hydrogen sulfide + 3 NADP(+) + 3 H2O = sulfite + 3 NADPH + 4 H(+) [RHEA:13801]
  Cofactors: siroheme, [4Fe-4S] cluster
  Function: Component of the sulfite reductase complex that catalyzes the 6-electron reduction of sulfite to sulfide. This is one of several activities required for the biosynthesis of L-cysteine from sulfate.
  Evidence for the pathway: by sequence model
Step 1 of 1: Sulfite reductase [NADPH] flavoprotein alpha-component, gene cysJ (SPA2804), UniProt Q5PEH7, EC 1.8.1.2
  hydrogen sulfide + 3 NADP(+) + 3 H2O = sulfite + 3 NADPH + 4 H(+) [RHEA:13801]
  Cofactors: FAD, FMN
  Function: Component of the sulfite reductase complex that catalyzes the 6-electron reduction of sulfite to sulfide. This is one of several activities required for the biosynthesis of L-cysteine from sulfate. The flavoprotein component catalyzes the electron flow from NADPH -> FAD -> FMN to the hemoprotein component.
  Evidence for the pathway: by sequence model
